MNXR148699: heparosan-N-sulfate-D-glucuronate glucurono-5-epimerase

Reaction: Heparosan-N-sulfate L-iduronate (MNXM738225) = Heparosan-N-sulfate D-glucuronate (MNXM741588)
Mass and charge balanced.
EC numbers: 5.1.3.17 (heparosan-N-sulfate-glucuronate 5-epimerase)

The same reaction in each source database:
- KEGG R04389 (heparosan-N-sulfate-D-glucuronate glucurono-5-epimerase; poly[(1->4)-beta-D-glucuronosyl-(1->4)-N-sulfo-alpha-D-glucosaminyl] glucurono-5-epimerase): Heparosan-N-sulfate D-glucuronate <=> C04073
